Curated chemical-gene interactions, Comparative Toxicogenomics Database
Organism: Mytilus galloprovincialis

The compound results in increased activity of protein:
- PKM (PMID 15073199)

Compound: Tetradecanoylphorbol Acetate (MeSH D013755)
